Organism: Homo sapiens

Regulation collected from pathway and interaction resources:
1. BLK (Tyrosine-protein kinase Blk) activates [this complex] [SIGNOR; PMID 32323266]
2. FYN (Tyrosine-protein kinase Fyn) activates [this complex] [SIGNOR; PMID 32323266]
3. LYN (Tyrosine-protein kinase Lyn) activates [this complex] [SIGNOR; PMID 32323266]

Intercellular roles and location: plasma membrane

Target: CD79A+CD79B+P0DOX3+P0DOX7
Identifier: complex of P0DOX3_P0DOX7_P11912_P40259